Text mining of the figure suggests these Homo sapiens genes: LRP5, LRP6, CTNNB1, NLK

Caption: Signalling pathways in the osteogenic differentiation of periodontal ligament stem cells
Paper: Signalling pathways in the osteogenic differentiation of periodontal ligament stem cells. Liuyu Ru, et al. Open Life Sci. 2023;18(1):20220706. PMC10505339, F1
Pathway figure: Signalling pathways in the osteogenic differentiation of periodontal ligament stem cells
